EC 2.8.3.13: succinate-hydroxymethylglutarate CoA-transferase (BRENDA)
MetaCyc pathways: L-lysine degradation IV; L-lysine degradation X

Protein:
- Rattus norvegicus [Francesconi 1989, Deana 1992]
- Wistar albino; Rattus norvegicus [Deana 1981]
- SUGCT (Q9HAC7); Homo sapiens [Marlaire 2014]

Natural substrates and products:
- succinyl-CoA + 3-hydroxy-3-methylglutarate <=> succinate + 3-hydroxy-3-methylglutaryl-CoA; Rattus norvegicus [Deana 1981]
- succinyl-CoA + 3-hydroxy-3-methylglutarate <=> succinate + 3-hydroxy-3-methylglutaryl-CoA (involved in regulation of the tricarboxylic acid cycle rate and ketogenesis); Rattus norvegicus [Francesconi 1989, Deana 1992]

Substrates and products:
- adipate, 3-hydroxy-3-methylglutarate and itaconate are at least 10% as good as succinate in a reaction where glutaryl-CoA is used as CoA donor. Other, shorter (malonate, methylmalonate) or more polar (D- and L-2-hydroxyglutarate, malate, alpha-ketoglutarate) are poorer substrates, which react at rates between 1 and 10% of that observed with succinate; Homo sapiens [Marlaire 2014]
- 3-hydroxy-3-methylglutaryl-CoA + adipate <=> 3-hydroxy-3-methylglutarate + adipyl-CoA; Rattus norvegicus [Deana 1992]
- 3-hydroxy-3-methylglutaryl-CoA + glutarate -> 3-hydroxy-3-methylglutarate + glutaryl-CoA (highest activity); Homo sapiens [Marlaire 2014]
- 3-hydroxy-3-methylglutaryl-CoA + glutarate <=> 3-hydroxy-3-methylglutarate + glutaryl-CoA; Rattus norvegicus [Deana 1992]
- 3-hydroxy-3-methylglutaryl-CoA + malonate <=> 3-hydroxy-3-methylglutarate + malonyl-CoA; Rattus norvegicus [Deana 1992]
- 3-hydroxy-3-methylglutaryl-CoA + methylmalonate <=> 3-hydroxy-3-methylglutarate + methylmalonyl-CoA; Rattus norvegicus [Deana 1992]
- 3-hydroxy-3-methylglutaryl-CoA + succinate -> 3-hydroxy-3-methylglutarate + succinyl-CoA; Homo sapiens [Marlaire 2014]
- 3-hydroxy-3-methylglutaryl-CoA + succinate <=> 3-hydroxy-3-methylglutarate + succinyl-CoA; Rattus norvegicus [Deana 1992]
- adipyl-CoA + 3-hydroxy-3-methylglutarate <=> adipate + 3-hydroxy-3-methylglutaryl-CoA; Rattus norvegicus [Deana 1992]
- adipyl-CoA + 3-hydroxy-3-methylglutarate <=> adipate + 3-hydroxy-3-methylglutaryl-CoA (adipyl-CoA shows highest apparent affinty, forward reaction at 64%, reverse reaction at 32% the rate of the CoA-transfer between adipyl-CoA and succinate); Rattus norvegicus [Deana 1992]
- adipyl-CoA + glutarate <=> adipate + glutaryl-CoA (forward reaction at 82%, reverse reaction at 68% the rate of the CoA-transfer between adipyl-CoA and succinate); Rattus norvegicus [Deana 1992]
- adipyl-CoA + malonate <=> adipate + malonyl-CoA (forward reaction at 40%, reverse reaction at 43% the rate of the CoA-transfer between adipyl-CoA and succinate); Rattus norvegicus [Deana 1992]
- adipyl-CoA + methylmalonate <=> adipate + methylmalonyl-CoA (poor substrate, succinyl-CoA, glutaryl-CoA, malonyl-CoA or 3-hydroxy-3-methylglutaryl-CoA can replace adipyl-CoA); Rattus norvegicus [Deana 1992]
- adipyl-CoA + succinate <=> adipate + succinyl-CoA (best substrates, reverse reaction at 38% the rate of forward reaction); Rattus norvegicus [Deana 1992]
- butyryl-CoA + 3-hydroxy-3-methylglutarate -> butyrate + 3-hydroxy-3-methylglutaryl-CoA (only negligible amounts of HMGCoA produced); Rattus norvegicus [Deana 1981]
- glutaryl-CoA + 3-hydroxy-3-methylglutarate <=> glutarate + 3-hydroxy-3-methylglutaryl-CoA (forward and reverse reaction at 50% the rate of the CoA-transfer between adipyl-CoA and succinate); Rattus norvegicus [Deana 1992]
- glutaryl-CoA + adipate <=> glutarate + adipyl-CoA; Rattus norvegicus [Deana 1992]
- glutaryl-CoA + malonate <=> glutarate + malonyl-CoA (forward reaction at 33%, reverse reaction at 41% the rate of the CoA-transfer between adipyl-CoA and succinate); Rattus norvegicus [Deana 1992]
- glutaryl-CoA + methylmalonate <=> glutarate + methylmalonyl-CoA; Rattus norvegicus [Deana 1992]
- glutaryl-CoA + succinate <=> glutarate + succinyl-CoA; Rattus norvegicus [Deana 1992]
- malonyl-CoA + 3-hydroxy-3-methylglutarate <=> malonate + 3-hydroxy-3-methylglutaryl-CoA; Rattus norvegicus [Deana 1981]
- malonyl-CoA + 3-hydroxy-3-methylglutarate <=> malonate + 3-hydroxy-3-methylglutaryl-CoA (forward reaction at 34%, reverse reaction at 23% the rate of the CoA-transfer between adipyl-CoA and succinate); Rattus norvegicus [Deana 1992]
- malonyl-CoA + adipate <=> malonate + adipyl-CoA; Rattus norvegicus [Deana 1992]
- malonyl-CoA + glutarate <=> malonate + glutaryl-CoA; Rattus norvegicus [Deana 1992]
- malonyl-CoA + methylmalonate <=> malonate + methylmalonyl-CoA; Rattus norvegicus [Deana 1992]
- malonyl-CoA + succinate <=> malonate + succinyl-CoA; Rattus norvegicus [Deana 1992]
- methylmalonyl-CoA + 3-hydroxy-3-methylglutarate <=> methylmalonate + 3-hydroxy-3-methylglutaryl-CoA; Rattus norvegicus [Deana 1992]
- methylmalonyl-CoA + adipate <=> methylmalonate + adipyl-CoA; Rattus norvegicus [Deana 1992]
- methylmalonyl-CoA + glutarate <=> methylmalonate + glutaryl-CoA; Rattus norvegicus [Deana 1992]
- methylmalonyl-CoA + malonate <=> methylmalonate + malonyl-CoA; Rattus norvegicus [Deana 1992]
- methylmalonyl-CoA + succinate <=> methylmalonate + succinyl-CoA; Rattus norvegicus [Deana 1992]
- succinyl-CoA + 3-hydroxy-3-methylglutarate <=> succinate + 3-hydroxy-3-methylglutaryl-CoA; Rattus norvegicus [Francesconi 1989, Deana 1992]
- succinyl-CoA + adipate <=> succinate + adipyl-CoA; Rattus norvegicus [Deana 1992]
- succinyl-CoA + glutarate <=> succinate + glutaryl-CoA (forward reaction at 58%, reverse reaction at 55% the rate of the CoA-transfer between adipyl-CoA and succinate); Rattus norvegicus [Deana 1992]
- succinyl-CoA + malonate <=> succinate + malonyl-CoA (forward reaction at 29%, reverse reaction at 22% the rate of the CoA-transfer between adipyl-CoA and succinate); Rattus norvegicus [Deana 1992]
- succinyl-CoA + methylmalonate <=> succinate + methylmalonyl-CoA; Rattus norvegicus [Deana 1992]

Activators (+):
- not activated by 2-mercaptoethanol; Rattus norvegicus [Francesconi 1989]
- 2-mercaptoethanol (increases activity); Rattus norvegicus [Deana 1981]

Inhibitors (-):
- only negligibly affected by sulfhydryl reagents and by the cations Li+, Cd2+, Ca2+, Mg2+, Mn2+ and Fe2+; Rattus norvegicus [Francesconi 1989]
- acetate; Rattus norvegicus [Francesconi 1989]
- acetoacetate; Rattus norvegicus [Francesconi 1989]
- acetoacetate (non-competitive inhibition); Rattus norvegicus [Deana 1981]
- acetoacetyl-CoA (non-competitive inhibition); Rattus norvegicus [Francesconi 1989]
- acetyl-CoA (non-competitive inhibition); Rattus norvegicus [Francesconi 1989]
- butyryl-CoA (non-competitive inhibition); Rattus norvegicus [Francesconi 1989]
- carnitine; Rattus norvegicus [Francesconi 1989]
- Cl- (high concentration); Rattus norvegicus [Francesconi 1989]
- ClO4- (high concentration); Rattus norvegicus [Francesconi 1989]
- coenzyme A (non-competitive inhibition); Rattus norvegicus [Francesconi 1989]
- F- (high concentration); Rattus norvegicus [Francesconi 1989]
- I- (high concentration); Rattus norvegicus [Francesconi 1989]
- malonate (competitive inhibition); Rattus norvegicus [Deana 1981]
- succinate (competitive inhibition of the product); Rattus norvegicus [Deana 1981, Francesconi 1989]
- ZnCl2; Rattus norvegicus [Francesconi 1989]

Ki:
- 0.5 mM for acetoacetate (pH 8.5, 30°C); Rattus norvegicus [Deana 1981]
- 1.5 mM for succinate (pH 8.5, 30°C); Rattus norvegicus [Deana 1981]
- 2.1 mM for malonate (pH 8.5, 30°C); Rattus norvegicus [Deana 1981]

KM:
- 0.07 mM for adipyl-CoA (pH 7.8, 30°C, cosubstrate glutarate); Rattus norvegicus [Deana 1992]
- 0.07 mM for glutaryl-CoA (pH 7.8, 30°C, cosubstrate adipate); Rattus norvegicus [Deana 1992]
- 0.11 mM for adipyl-CoA (pH 7.8, 30°C, cosubstrate succinate); Rattus norvegicus [Deana 1992]
- 0.13 mM for malonyl-CoA (pH 7.8, 30°C, cosubstrate glutarate); Rattus norvegicus [Deana 1992]
- 0.15 mM for succinyl-CoA (pH 7.8, 30°C, cosubstrate glutarate); Rattus norvegicus [Deana 1992]
- 0.16 mM for adipyl-CoA (pH 7.8, 30°C, cosubstrate 3-hydroxy-3-methylglutarate); Rattus norvegicus [Deana 1992]
- 0.18 mM for 3-hydroxy-3-methylglutaryl-CoA (pH 7.8, 30°C, cosubstrate adipate, reverse reaction); Rattus norvegicus [Deana 1992]
- 0.18 mM for Glutarate (pH 7.8, 30°C, cosubstrate adipylCoA); Rattus norvegicus [Deana 1992]
- 0.18 mM for glutaryl-CoA (pH 7.8, 30°C, cosubstrate succinate); Rattus norvegicus [Deana 1992]
- 0.22 mM for succinyl-CoA (pH 8.5, 30°C, cosubstrate 3-hydroxy-3-methylglutarate); Rattus norvegicus [Deana 1981]
- 0.25 mM for succinyl-CoA (pH 7.8, 30°C, cosubstrate 3-hydroxy-3-methylglutarate); Rattus norvegicus [Francesconi 1989]
- 0.26 mM for Glutarate (pH 7.8, 30°C, cosubstrate malonylCoA); Rattus norvegicus [Deana 1992]
- 0.26 mM for succinyl-CoA (pH 7.8, 30°C, cosubstrate adipate); Rattus norvegicus [Deana 1992]
- 0.27 mM for glutaryl-CoA (pH 7.8, 30°C, cosubstrate malonate); Rattus norvegicus [Deana 1992]
- 0.28 mM for succinyl-CoA (pH 7.8, 30°C, cosubstrate 3-hydroxy-3-methylglutarate); Rattus norvegicus [Deana 1992]
- 0.32 mM for 3-hydroxy-3-methylglutaryl-CoA (pH 7.8, 30°C, cosubstrate succinate or malonate, reverse reaction); Rattus norvegicus [Francesconi 1989]
- 0.33 mM for malonyl-CoA (pH 7.8, 30°C, cosubstrate adipate); Rattus norvegicus [Deana 1992]
- 0.37 mM for malonyl-CoA (pH 8.5, 30°C, cosubstrate 3-hydroxy-3-methylglutarate); Rattus norvegicus [Deana 1981]
- 0.38 mM for adipyl-CoA (pH 7.8, 30°C, cosubstrate malonate); Rattus norvegicus [Deana 1992]
- 0.39 mM for 3-hydroxy-3-methylglutaryl-CoA (pH 7.8, 30°C, cosubstrate succinate or glutarate, reverse reaction); Rattus norvegicus [Deana 1992]
- 0.39 mM for adipate (pH 7.8, 30°C, cosubstrate 3-hydroxy-3-methylglutaryl-CoA , reverse reaction); Rattus norvegicus [Deana 1992]
- 0.4 mM for adipyl-CoA (pH 7.8, 30°C, cosubstrate methylmalonate); Rattus norvegicus [Deana 1992]
- 0.45 mM for Glutarate (pH 7.8, 30°C, cosubstrate succinylCoA); Rattus norvegicus [Deana 1992]
- 0.45 mM for glutaryl-CoA (pH 7.8, 30°C, cosubstrate methylmalonate); Rattus norvegicus [Deana 1992]
- 0.5 mM for Glutarate (pH 7.8, 30°C, cosubstrate 3-hydroxy-3-methylglutaryl-CoA); Rattus norvegicus [Deana 1992]
- 0.5 mM for succinate (pH 7.8, 30°C, cosubstrate glutarylCoA); Rattus norvegicus [Deana 1992]
- 0.52 mM for malonyl-CoA (pH 7.8, 30°C, cosubstrate 3-hydroxy-3-methylglutarate); Rattus norvegicus [Deana 1992]
- 0.55 mM for malonyl-CoA (pH 7.8, 30°C, cosubstrate succinate); Rattus norvegicus [Deana 1992]
- 0.62 mM for 3-hydroxy-3-methylglutaryl-CoA (pH 7.8, 30°C, cosubstrate methylmalonate, reverse reaction); Rattus norvegicus [Deana 1992]
- 0.65 mM for methylmalonyl-CoA (pH 7.8, 30°C, cosubstrate malonate); Rattus norvegicus [Deana 1992]
- 0.68 mM for succinate (pH 7.8, 30°C, cosubstrate malonylCoA); Rattus norvegicus [Deana 1992]
- 0.7 mM for malonyl-CoA (pH 7.8, 30°C, cosubstrate methylmalonate); Rattus norvegicus [Deana 1992]
- 0.72 mM for adipate (pH 7.8, 30°C, cosubstrate glutaryl-CoA); Rattus norvegicus [Deana 1992]
- 0.72 mM for methylmalonyl-CoA (pH 7.8, 30°C, cosubstrate glutarate or adipate); Rattus norvegicus [Deana 1992]
- 0.73 mM for glutaryl-CoA (pH 7.8, 30°C, cosubstrate 3-hydroxy-3-methylglutarate); Rattus norvegicus [Deana 1992]
- 0.73 mM for succinate (pH 7.8, 30°C, cosubstrate 3-hydroxy-3-methylglutaryl-CoA, reverse reaction); Rattus norvegicus [Francesconi 1989]
- 0.74 mM for methylmalonyl-CoA (pH 7.8, 30°C, cosubstrate 3-hydroxy-3-methylglutarate); Rattus norvegicus [Deana 1992]
- 0.75 mM for succinylCoA (pH 7.8, 30°C, cosubstrate malonate); Rattus norvegicus [Deana 1992]
- 0.76 mM for 3-hydroxy-3-methylglutarate (pH 7.8, 30°C, cosubstrate adipyl-CoA); Rattus norvegicus [Deana 1992]
- 0.83 mM for adipate (pH 7.8, 30°C, cosubstrate malonylCoA); Rattus norvegicus [Deana 1992]
- 0.83 mM for succinyl-CoA (pH 7.8, 30°C, cosubstrate methylmalonate); Rattus norvegicus [Deana 1992]
- 0.84 mM for Glutarate (pH 7.8, 30°C, cosubstrate methylmalonylCoA); Rattus norvegicus [Deana 1992]
- 0.87 mM for methylmalonyl-CoA (pH 7.8, 30°C, cosubstrate succinate); Rattus norvegicus [Deana 1992]
- 0.88 mM for succinate (pH 7.8, 30°C, cosubstrate 3-hydroxy-3-methylglutaryl-CoA, reverse reaction); Rattus norvegicus [Deana 1992]
- 0.95 mM for succinate (pH 7.8, 30°C, cosubstrate adipyl-CoA); Rattus norvegicus [Deana 1992]
- 1.01 mM for malonate (pH 7.8, 30°C, cosubstrate 3-hydroxy-3-methylglutaryl-CoA , reverse reaction); Rattus norvegicus [Deana 1992]
- 1.2 mM for succinate (pH 7.8, 30°C, cosubstrate methylmalonyl-CoA); Rattus norvegicus [Deana 1992]
- 1.25 mM for 3-hydroxy-3-methylglutarate (pH 7.8, 30°C, cosubstrate glutaryl-CoA); Rattus norvegicus [Deana 1992]
- 1.32 mM for adipate (pH 7.8, 30°C, cosubstrate succinylCoA); Rattus norvegicus [Deana 1992]
- 1.42 mM for 3-hydroxy-3-methylglutarate (pH 7.8, 30°C, cosubstrate succinyl-CoA); Rattus norvegicus [Deana 1992]
- 1.51 mM for adipate (pH 7.8, 30°C, cosubstrate methylmalonyl-CoA); Rattus norvegicus [Deana 1992]
- 1.55 mM for malonate (pH 7.8, 30°C, cosubstrate glutaryl-CoA); Rattus norvegicus [Deana 1992]
- 1.63 mM for malonate (pH 7.8, 30°C, cosubstrate succinyl-CoA or methylmalonyl-CoA); Rattus norvegicus [Deana 1992]
- 1.7 mM for 3-hydroxy-3-methylglutarate (pH 8.5, 30°C); Rattus norvegicus [Deana 1981]
- 1.71 mM for malonate (pH 7.8, 30°C, cosubstrate adipyl-CoA); Rattus norvegicus [Deana 1992]
- 1.78 mM for 3-hydroxy-3-methylglutarate (pH 7.8, 30°C); Rattus norvegicus [Francesconi 1989]
- 1.8 mM for 3-hydroxy-3-methylglutarate (pH 7.8, 30°C, cosubstrate malonyl-CoA); Rattus norvegicus [Deana 1992]
- 1.95 mM for methylmalonate (pH 7.8, 30°C, cosubstrate 3-hydroxy-3-methylglutaryl-CoA, reverse reaction); Rattus norvegicus [Deana 1992]
- 2.2 mM for methylmalonate (pH 7.8, 30°C, cosubstrate malonylCoA); Rattus norvegicus [Deana 1992]
- 2.33 mM for 3-hydroxy-3-methylglutarate (pH 7.8, 30°C, cosubstrate methylmalonyl-CoA); Rattus norvegicus [Deana 1992]
- 2.44 mM for methylmalonate (pH 7.8, 30°C, cosubstrate glutaryl-CoA); Rattus norvegicus [Deana 1992]
- 2.7 mM for methylmalonate (pH 7.8, 30°C, cosubstrate succinyl-CoA); Rattus norvegicus [Deana 1992]
- 3.05 mM for methylmalonate (pH 7.8, 30°C, cosubstrate adipyl-CoA); Rattus norvegicus [Deana 1992]

Specific activity:
- 0.0194 µmol/min/mg; Rattus norvegicus [Deana 1981]
- 0.248 µmol/min/mg; Rattus norvegicus [Francesconi 1989]

Localisation:
- mitochondrion; Rattus norvegicus, Homo sapiens [Francesconi 1989, Deana 1992, Marlaire 2014]
- mitochondrion (mainly in the mitochondrial matrix, also in the inner membrane); Rattus norvegicus [Deana 1981]

Source tissue:
- liver; Rattus norvegicus [Deana 1981, Francesconi 1989, Deana 1992]

Variants:
- R336W (inactive); Homo sapiens [Marlaire 2014]

Subunits:
- x * 50000, SDS-PAGE; Homo sapiens [Marlaire 2014]
- tetramer (4 * 12000-14000, SDS-PAGE); Rattus norvegicus [Francesconi 1989]

Molecular weight:
- 42000 Da (gel filtration); Rattus norvegicus [Deana 1981]
- 48000-52000 Da (gel filtration); Rattus norvegicus [Francesconi 1989]
- 50000 Da (x * 50000, SDS-PAGE); Homo sapiens [Marlaire 2014]

pH optimum:
- 7.8; Rattus norvegicus [Francesconi 1989]
- 8.5; Rattus norvegicus [Deana 1981]

pH stability:
- 6 (decreasing the pH to lower values causes an irreversible loss of the enzyme activity); Rattus norvegicus [Deana 1981]

Stability:
- addition of 3mg/ml bovine serum albumin slightly increases stability, 10% glycerol stabilizes; Rattus norvegicus [Deana 1981]
- mercaptoethanol improves stability; Rattus norvegicus [Deana 1981]

Storage:
- -20°C, 0.1 M KH2PO4, pH 7.8, retains 70% of its activity after 2 months of storage; Rattus norvegicus [Francesconi 1989]
- -20°C, enzyme preparation with glycerol and mercaptoethanol retains 80% of its activity after 2 week of storage; Rattus norvegicus [Deana 1981]

Cloning:
- expressed in Escherichia coli BL21(DE3) cells and HEK-293T cells; Homo sapiens [Marlaire 2014]

Purification:
- partial; Rattus norvegicus [Deana 1981]

Names used:
- C7orf10; Homo sapiens [Marlaire 2014]
- C7orf10 (gene locus); Homo sapiens [Marlaire 2014]
- dicarboxyl-CoA:dicarboxylic acid coenzyme A transferase (this seems to be a more appropriate name than the recommended or systematic name, due to the substrate specificity as documented); Rattus norvegicus [Deana 1992]
- succinylCoA:3-hydroxy-3-methylglutarate coenzyme A transferase; Rattus norvegicus [Deana 1981, Francesconi 1989]
- succinylCoA:HMG coenzyme A transferase; Rattus norvegicus [Deana 1981]

References:
[Deana 1981] Deana, R.; Rigoni, F.; Donella Deana, A.; Galzigna, L. Submitochondrial localization and partial purification of the succinylCoA: 3-hydroxy-3-methylglutarate coenzyme A transferase from rat liver (1981), Biochim. Biophys. Acta, 662, 119-124.
[Francesconi 1989] Francesconi, M.A.; Donella-Deana, A.; Furlanetto, V.; Cavallini, L.; Palatini, P.; Deana, R. Further purification and characterization of the succinyl-CoA:3-hydroxy-3-methylglutarate coenzyme A transferase from rat-liver mitochondria (1989), Biochim. Biophys. Acta, 999, 163-170.
[Deana 1992] Deana, R. Substrate specificity of a dicarboxyl-CoA: dicarboxylic acid coenzyme A transferase from rat liver mitochondria (1992), Biochem. Int., 26, 767-773.
[Marlaire 2014] Marlaire, S.; Van Schaftingen, E.; Veiga-da-Cunha, M. C7orf10 encodes succinate-hydroxymethylglutarate CoA-transferase, the enzyme that converts glutarate to glutaryl-CoA (2014), J. Inherit. Metab. Dis., 37, 13-19.